Menaquinol Biosythesis (SMP0001911, PW001897)

Organism: Escherichia coli
Category: Metabolite Pathway / Metabolic

Description:
Menaquinol biosynthesis starts with chorismate being metabolized into isochorismate through a isochorismate synthase. Isochorismate then interacts with 2-oxoglutare and a hydrogen ion through a 2-succinyl-5-enolpyruvyl-6-hydroxy-3-cyclohexene-1-carboxylate synthase resulting in the release of a carbon dioxide and a 2-succinyl-5-enolpyruvyl-6-hydroxy-3-cyclohexene-1-carboxylate. The latter compound then interacts with (1R,6R)-2-succinyl-6-hydroxy-2,4-cyclohexadiene-1-carboxylate synthase resulting in the release of a pyruvate and a (1R,6R)-6-hydroxy-2-succinylcyclohexa-2,4-diene-1-carboxylate. This compound is the dehydrated through a o-succinylbenzoate synthase resulting in the release of a water molecule and a 2-succinylbenzoate. This compound then interacts with a coenzyme A and an ATP through a o-succinylbenzoate CoA ligase resulting in the release of a diphosphate, a AMP and a succinylbenzoyl-CoA. The latter compound interacts with a hydrogen ion through a 1,4-dihydroxy-2-naphthoyl-CoA synthase resulting in the release of a water molecule or a 1,4-dihydroxy-2-naphthoyl-CoA. This compound then interacts with water through a 1,4-dihydroxy-2-naphthoyl-CoA thioesterase resulting in the release of a coenzyme A, a hydrogen ion and a 1,4-dihydroxy-2-naphthoate. The 1,4-dihydroxy-2-naphthoate can interact with either farnesylfarnesylgeranyl-PP or octaprenyl diphosphate and a hydrogen ion through a 1,4-dihydroxy-2-naphthoate octaprenyltransferase resulting in a release of a carbon dioxide, a pyrophosphate and a demethylmenaquinol-8. This compound then interacts with SAM through a bifunctional 2-octaprenyl-6-methoxy-1,4-benzoquinone methylase and S-adenosylmethionine:2-DMK methyltransferase resulting in a hydrogen ion, a s-adenosyl-L-homocysteine and a menaquinol.

Steps:
1. Chorismate => isochorismate; catalysed by Isochorismate synthase entC (entC); EC 5.4.4.2
2. isochorismate + Oxoglutaric acid + Hydrogen Ion => 2-succinyl-5-enolpyruvyl-6-hydroxy-3-cyclohexene-1-carboxylate + Carbon dioxide; catalysed by 2-succinyl-5-enolpyruvyl-6-hydroxy-3-cyclohexene-1-carboxylate synthase (menD); EC 2.2.1.9
3. 2-succinyl-5-enolpyruvyl-6-hydroxy-3-cyclohexene-1-carboxylate => (1R,6R)-6-hydroxy-2-succinylcyclohexa-2,4-diene-1-carboxylate + Pyruvic acid; catalysed by 2-succinyl-6-hydroxy-2,4-cyclohexadiene-1-carboxylate synthase (menH); EC 4.2.99.20
4. (1R,6R)-6-hydroxy-2-succinylcyclohexa-2,4-diene-1-carboxylate => Water + 2-succinylbenzoate; catalysed by o-succinylbenzoate synthase (menC); EC 4.2.1.113
5. Coenzyme A + 2-succinylbenzoate + Adenosine triphosphate => Adenosine monophosphate + 2-Succinylbenzoyl-CoA + Pyrophosphate; catalysed by o-succinylbenzoate-CoA ligase (menE); EC 6.2.1.26
6. Hydrogen Ion + 2-Succinylbenzoyl-CoA => Water + 1,4-dihydroxy-2-naphthoyl-CoA; catalysed by 1,4-dihydroxy-2-naphthoyl-CoA synthase (menB); EC 4.1.3.36
7. Water + 1,4-dihydroxy-2-naphthoyl-CoA => Coenzyme A + Hydrogen Ion + 1,4-dihydroxy-2-naphthoate; catalysed by 1,4-dihydroxy-2-naphthoyl-CoA thioesterase (menI); EC 3.1.2.28
8. Octaprenyl diphosphate + Hydrogen Ion + 1,4-dihydroxy-2-naphthoate => 2-Demethylmenaquinol 8 + Carbon dioxide + Pyrophosphate; catalysed by 1,4-dihydroxy-2-naphthoate octaprenyltransferase (menA)
9. Hydrogen Ion + Hydrogen + 2-Demethylmenaquinol 8 => Hydrogen Ion + 2-Demethylmenaquinone 8; catalysed by hydrogenase (hyaC, hyaA, hyaB); EC 1.12.99.6; in Cytosol
10. 2-Demethylmenaquinol 8 + S-Adenosylmethionine => S-Adenosylhomocysteine + Hydrogen Ion + Menaquinol 8; catalysed by Ubiquinone/menaquinone biosynthesis methyltransferase ubiE (ubiE); EC 2.1.1.163
11. 1,4-dihydroxy-2-naphthoate + Farnesylfarnesylgeranyl-PP + Hydrogen Ion => Pyrophosphate + 2-Demethylmenaquinol 8 + Carbon dioxide; catalysed by 1,4-dihydroxy-2-naphthoate octaprenyltransferase (menA); EC 2.5.1.74; in Cytosol

Proteins:
2-succinyl-6-hydroxy-2,4-cyclohexadiene-1-carboxylate synthase (menH, P37355); 2-succinylbenzoate--CoA ligase (menE, P37353); Hydrogenase-1 small chain (hyaA, P69739); Hydrogenase-1 large chain (hyaB, P0ACD8); 1,4-dihydroxy-2-naphthoyl-CoA thioesterase (menI, P77781); Isochorismate synthase entC (entC, P0AEJ2); 2-succinyl-5-enolpyruvyl-6-hydroxy-3-cyclohexene-1-carboxylate synthase (menD, P17109); o-succinylbenzoate synthase (menC, P29208); Ubiquinone/menaquinone biosynthesis methyltransferase ubiE (ubiE, P0A887); Naphthoate synthase (menB, P0ABU0); Probable Ni/Fe-hydrogenase 1 B-type cytochrome subunit (hyaC, P0AAM1); 1,4-dihydroxy-2-naphthoate octaprenyltransferase (menA, P32166)

Metabolites:
(1R,6R)-6-hydroxy-2-succinylcyclohexa-2,4-diene-1-carboxylate; 1,4-dihydroxy-2-naphthoate; 1,4-dihydroxy-2-naphthoyl-CoA; 2-Demethylmenaquinol 8; 2-Demethylmenaquinone 8; 2-Succinylbenzoyl-CoA; 2-succinyl-5-enolpyruvyl-6-hydroxy-3-cyclohexene-1-carboxylate; 2-succinylbenzoate; Adenosine monophosphate; Adenosine triphosphate; Carbon dioxide; Chorismate; Coenzyme A; Farnesylfarnesylgeranyl-PP; Hydrogen; Hydrogen Ion; Menaquinol 8; Octaprenyl diphosphate; Oxoglutaric acid; Pyrophosphate; Pyruvic acid; S-Adenosylhomocysteine; S-Adenosylmethionine; Water; isochorismate

References:
PMID 23564174, PMID 6406647, PMID 7022156, PMID 25051182, PMID 11153266, PMID 949474, PMID 1091286, PMID 6127606, PMID 2536681, PMID 8655506, PMID 9795253, PMID 2666397, PMID 8764478, PMID 9205837, PMID 18284213, PMID 9278503, PMID 8335646, PMID 10194342, PMID 8626063